# glutamate-pyruvate aminotransferase

Organism: Escherichia coli K-12

## Subunits
Uncharacterized aminotransferase yfdZ (yfdZ, UniProt P77434), 2 copies, EC 2.6.1.2. Amino acid transport and metabolism. Specific function unknown.
Uncharacterized aminotransferase yfbQ (yfbQ, UniProt P0A959), 2 copies, EC 2.6.1.2. Involved in 1-aminocyclopropane-1-carboxylate synthase activity. Specific function unknown.

## Reactions catalysed
Pyruvic acid + L-Glutamic acid => Oxoglutaric acid + L-Alanine